LASP1: innate immunity interactions
Curated in InnateDB. Organism: Homo sapiens.

- Complex of 9 interactors (physical association). coimmunoprecipitation, myeloblast, promyelocytic leukemia cell line, PMID 21876773
- LASP1 interacts with CXCR2 (physical association). coimmunoprecipitation, epithelial cell, embryonic kidney cell line, PMID 20419088
- LASP1 interacts with CXCR4 (physical association). pull down, epithelial cell, embryonic kidney cell line, PMID 20419088
- LASP1 physically interacts with CXCR1 (physical interaction). pull down, PMID 20419088
- LASP1 physically interacts with CXCR2 (physical interaction). pull down, PMID 20419088
- LASP1 physically interacts with CXCR3 (physical interaction). pull down, PMID 20419088
- LASP1 physically interacts with CXCR4 (physical interaction). pull down, PMID 20419088